Pseudomonas aeruginosa PA14 (BioModels MODEL2205090001): Alginate synthesis
Organism: Pseudomonas aeruginosa UCBPP-PA14
3 reactions and 8 genes.
The model assigns no subsystems; reactions are grouped by the KEGG pathway of their KEGG reaction, so a group may be only a fragment of its pathway.

1. Poly(beta-d-mannuronate) lyase precursor
   2 GDP D mannuronate ⇌ 2 GDP + Alginate  (cytosol)
   Genes: PA14_18550 and PA14_18565

2. alginate-c5-mannuronan-epimerase, EC 5.1.3.-
   Alginate ⇌ Epimerized Alginate Dimer  (cytosol)
   Genes: PA14_18500 and PA14_18520 and PA14_18480

3. alginate o-acetyltransferase
   Acetyl-ACP + Epimerized Alginate Dimer ⇌ Acetylated Alginate + Acyl carrier protein  (cytosol)
   Genes: PA14_18410 and PA14_18450 and PA14_18430